# ZNF433 (zinc finger protein 433)

Organism: Homo sapiens
Source: CollecTRI2
Regulator class: DNA-binding transcription factor
Content: signed links from curated resources and from text mining of abstracts (ExTRI2); counts in brackets are statements of an increase or a decrease

Targets with no sign in the literature, given a positive sign by the database's default rules (1):
- ALOX5 (arachidonate 5-lipoxygenase): ExTRI2; PMID 17018618
